EC 3.9.1.2: protein arginine phosphatase

Reaction catalysed:
- N(omega)-phospho-L-arginyl-[protein] + H2O = L-arginyl-[protein] + phosphate
Comments:
- The enzyme, characterized from Gram-positive bacteria, hydrolyzes the phosphoramidate (P-N) bond of N(omega)-phospho-L-arginine residues in proteins and peptides that were phosphorylated by EC 2.7.14.1.
Class: Hydrolases (EC 3.-.-.-) > Acting on phosphorus-nitrogen bonds (EC 3.9.-.-) > Acting on phosphorus-nitrogen bonds (EC 3.9.1.-)
Rhea reactions: N(omega)-phospho-L-arginyl-[protein] + H2O = L-arginyl-[protein] + phosphate (RHEA:43380)

Swiss-Prot proteins (2 in 2 organisms):
- Bacillus subtilis (strain 168): ywlE (P39155)
- Geobacillus stearothermophilus (Bacillus stearothermophilus): ywle (S0F332)
